fluorene degradation II

Organisms with evidence: Pseudomonas sp. NCIB9816-4
Source: MetaCyc
The source copy stores no step order; order and directions below are inferred from shared metabolites.

Reactions in order:
1. fluorene + oxygen + NADH + H+ => (+)-(3S,4R)-cis-3,4-dihydroxy-3,4-dihydrofluorene + NAD+ (EC 1.14.12.-; RXN-2482)
   enzyme: fluorene 1,2-dioxygenase, gene not recorded (protein naphthalene 1,2-dioxygenase complex oxygenase component β subunit + naphthalene 1,2-dioxygenase complex oxygenase component α subunit + naphthalene 1,2-dioxygenase complex ferredoxin component + naphthalene 1,2-dioxygenase complex ferredoxin reductase component); cofactors: NADPH, NAD+
   enzyme: fluorene 1,2-dioxygenase [Pseudomonas sp. NCIB9816-4], encoded by nahAa, nahAb, nahAc, nahAd
2. fluorene + oxygen + NADH + H+ => 9-fluorenol + H2O + NAD+ (EC 1.14.13.-; FLUORENE-OXYGENASE-RXN)
   enzyme: fluorene monooxygenase, gene not recorded (protein naphthalene 1,2-dioxygenase complex oxygenase component β subunit + naphthalene 1,2-dioxygenase complex oxygenase component α subunit + naphthalene 1,2-dioxygenase complex ferredoxin component + naphthalene 1,2-dioxygenase complex ferredoxin reductase component); cofactors: NAD+, NADPH
   enzyme: fluorene monooxygenase [Pseudomonas sp. NCIB9816-4], encoded by nahAa, nahAb, nahAc, nahAd

Genes (4): nahAa, nahAb, nahAc, nahAd

Identifier: PWY-1381
Pathway class: Fluorene Degradation
Expected taxonomic range: Pseudomonadota
